Organism: Arabidopsis thaliana
Source: PlantGSEA

Genes (14):
- AP2 (Integrase-type DNA-binding superfamily protein)
- HSD3 (hydroxysteroid dehydrogenase 3)
- MIR172a (ncRNA)
- MIR172b (ncRNA)
- MIR172c (ncRNA)
- MIR172e (ncRNA)
- NHL8 (NDR1/HIN1-like 8)
- RAP2.7 (uncharacterized protein)
- rps15ae (ribosomal protein S15A E)
- SMZ (Integrase-type DNA-binding superfamily protein)
- SNZ (Integrase-type DNA-binding superfamily protein)
- SWEET2 (Nodulin MtN3 family protein)
- TOE2 (target of early activation tagged (EAT) 2)
- TOE3 (target of early activation tagged (EAT) 3)

Gene set: BREAKFIELD_PREDICTED_ATH-MIR172D
Predicted targets of ath-miR172d according to Breakfield et al., Genome Research 2011.
Collection: other
